HIPK4 (Homo sapiens): relations recorded in Comparative Toxicogenomics Database
Gene-to-gene relations here were derived automatically, often by joining two papers through a shared chemical. They need not mean that one gene acts on the other.

HIPK4 is affected by Arsenic [PMID 25304211]; CGP 52608 [PMID 28238834]; Licochalcone B [PMID 33647349]; N(alpha)-methyl-L-tryptophan [PMID 31054353]; butanal [PMID 26079696]; cadmium atom [PMID 35301059]; daidzein [PMID 27424125]; daidzein 7-O-beta-D-glucoside [PMID 27424125]; genistein [PMID 27424125]; genistein 7-O-beta-D-glucoside [PMID 27424125]; glycitein [PMID 27424125]; glycitin [PMID 27424125]; silicon dioxide [PMID 25895662]; triclosan [PMID 30510588]; valproic acid [PMID 29154799].
HIPK4 is in a complex with RORA.